Pathway figure: Schematic action of ketamine on mTOR pathway
Paper: Ketamine and Calcium Signaling—A Crosstalk for Neuronal Physiology and Pathology. Malwina Lisek, et al. Int J Mol Sci. 2020 Nov;21(21):8410. PMC7665128, F3
Text mining of the figure suggests these Mus musculus genes: Bdnf, pc, pk, Gap43

Caption: Schematic action of ketamine on mTOR pathway. Ketamine blockade of NMDARs on tonic firing GABA interneurons results in disinhibition of glutamate transmission causing a subsequent glutamate burst. This rapid glutamate burst activates AMPARs and leads to subsequent Ca2+ influx through L-type voltage-dependent Ca2+ channels (VDCCs). Ca2+ promotes BDNF release, which acts via Tropomyosin receptor kinase B/Protein kinase B (TrkB-Akt) to stimulate mTOR signalling. The different effects are linked with mTORC1 and mTORC2 activity. mTORC1, by phosphorylation, activates the ribosomal protein S6 kinase (S6K), as well as represses the inhibitory 4E binding proteins (4E-PB). This concert of events increases the translation of synaptic proteins (PSD95, synapsin-1, GluA1, GluA2) promoting synaptogenesis and intensifying translation of BDNF. Akt/PKB and PKC isoforms are the main substrates regulated by mTORC2. PKC-dependent phosphorylation of the growth-associated protein 43 (GAP43) and MARKS plays an important role in rearrangement of actin cytoskeleton and synaptic transmission. Close relation between GAP43 and calcium-binding protein - calmodulin (CaM) also affects several Ca2+/CaM-regulated neuronal processes. Additionally, AKT/PKB can phosphorylate the mTORC1 augmenting it activation.
